# bZIP transcription factor complex, Cebpb-Cebpb
Organism: Mus musculus
Complex Portal accession: CPX-68
Also called: C/EBPbeta complex
Assembly: Homodimer

Transcription factor complex which binds to a specific DNA consensus sequence to regulate transcription. The DNA recognition sequence depends on the composition of the bZIP dimer with the complex either binding to the preferred region of one of the partners or to a novel bZIP cognate site. This complex regulates the expression of genes involved in immune and inflammatory responses, binding to the regulatory regions of several acute-phase and cytokines genes and probably playing a role in the regulation of acute-phase reaction, inflammation and hemopoiesis.

Properties: Dimerization is mediated by the basic leucine-zipper (bZIP) 60-80 amino acid domain, consisting of a highly conserved DNA binding basic region and a more diversified leucine zipper dimerization region. The latter domain adopts an alpha helical structure where leucine, or leucine-like, side chains line up on the same side of the helix and interact with the alpha helix of the leucine zipper of the other family member to enable dimer formation. DNA binding specificity appears to be linked to low-affinity binding sites which guide transcription factors to their cognate target sites.

Gene Ontology: C/EBP complex (GO:1990647); RNA polymerase II transcription regulatory region sequence-specific DNA binding (GO:0000977); DNA-binding transcription factor activity, RNA polymerase II-specific (GO:0000981); nucleus (GO:0005634); regulation of transcription by RNA polymerase II (GO:0006357)

Components:
Cebpb (CCAAT/enhancer-binding protein beta, UniProt P28033), 2 copies

Evidence: physical interaction evidence used in manual assertion (ECO:0000353); intact:EBI-15620487
References: PMID 8657121, PMID 23850759